hsa-miR-573
Mus musculus, miRTarBase

Content: experimentally tested microRNA to target interactions; genes are those of the organism named

Weak evidence from HITS-CLIP聽, PMID 24038734 (3):
- Zfp106 (zinc finger protein 106)
- Vav3 (vav guanine nucleotide exchange factor 3)
- Map1b (microtubule-associated protein 1B)
